# ADAR
Organism: Homo sapiens
Identifier: P55265
Protein name: Double-stranded RNA-specific adenosine deaminase

Regulation collected from pathway and interaction resources:
AKT1 (RAC-alpha serine/threonine-protein kinase) inhibits ADAR [PhosphoSite, SIGNOR; PMID 31095429]
AKT2 (RAC-beta serine/threonine-protein kinase) inhibits ADAR [PhosphoSite, SIGNOR; PMID 31095429]
AKT3 (RAC-gamma serine/threonine-protein kinase) inhibits ADAR [PhosphoSite, SIGNOR; PMID 31095429]
AR (Androgen receptor) regulates transcription of ADAR [HTRIdb; PMID 20610535]
HIF1A (Hypoxia-inducible factor 1-alpha) regulates transcription of ADAR [HTRIdb; PMID 19828020]
STAT1 (Signal transducer and activator of transcription 1-alpha/beta) induces transcription of ADAR [ARACNe-GTEx, DoRothEA-A, ENCODE-proximal, ORegAnno, PAZAR, DoRothEA confidence A; PMID 10095120]
STAT6 (Signal transducer and activator of transcription 6) regulates transcription of ADAR [PAZAR; PMID 21828071]
Transcription factors without a cited paper, each regulates transcription of ADAR: IRF9 [ARACNe-GTEx, HOCOMOCO, JASPAR, KEGG, DoRothEA confidence B]
hsa-miR-1-3p targets the mRNA of ADAR [miRTarBase, miRecords; PMID 15685193]
hsa-miR-17-5p targets the mRNA of ADAR [miRTarBase; PMID 23728176]
hsa-miR-432 targets the mRNA of ADAR [miRTarBase; PMID 23728176]
Phosphorylation at Thr1033 by AKT2 [PhosphoSite, SIGNOR; PMID 31095429]; AKT1 [PhosphoSite, SIGNOR; PMID 31095429]; AKT3 [PhosphoSite, SIGNOR; PMID 31095429]
Binding partners, no direction known: ADAR [HINT, HPRD, InnateDB, Lit-BM-17; PMID 10364558, 16237447, 17437712, 19074195, 20439751, 30184200, 17428802, 23622242]; XPO1 [BioGRID, HPRD; PMID 11604520]

Intercellular roles and location: intracellular